Drug group: Purinergic receptor P2X 3 antagonist
KEGG drug group DG03292

Class:
- Respiratory system agent

Members:
- Gefapixant
- D11349  Gefapixant (USAN/INN)
- D11693  Gefapixant citrate (JAN/USAN)  <JP>
- D12323  Eliapixant (USAN/INN)
- D12355  Sivopixant (JAN/INN)
- D12785  Camlipixant (JAN/USAN/INN)
